Pathway figure: Natural Products for Liver Cancer Treatment: From Traditional Medicine to Modern Drug Discovery
Paper: Natural Products for Liver Cancer Treatment: From Traditional Medicine to Modern Drug Discovery. Da Bin Kim, et al. Nutrients. 2022 Oct;14(20):4252. PMC9610711, F3

Caption: Schematic diagram of angiogenesis pathway. HIF-1α, which is activated by hypoxia, induces VEGF synthesis and leads to angiogenesis. Moreover, PI3K/AKT/mTOR pathway regulates cell proliferation. PI3K was downregulated by Butea Monosperma and mixture of green tea, curcumin, quercetin, resveratrol extracts. Both AKT and mTOR were inhibited by Biochanin A, Butea Monosperma and mixture of green tea, curcumin, quercetin, resveratrol extracts. VEGF was downregulated by bear bile powder, Lachnum melanin, dieckol, and zerumbone. The mechanisms of natural products affecting angiogenesis were indicated. The upregulations of the molecules were marked with a green arrow and the downregulations with a red arrow.
